Methionine Metabolism in Salmonella enterica subsp. enterica serovar Typhimurium str. LT2
Subsystem of OptFlux repository model iRR1083, a genome-scale metabolic model of Salmonella enterica subsp. enterica serovar Typhimurium str. LT2. It holds 12 reactions and 12 genes.

1. adenosylhomocysteine nucleosidase, EC 3.2.2.9
   S Adenosyl L homocysteine + H2O → Adenine + S Ribosyl L homocysteine  (cytosol)
   Genes: pfs [STM0207]

2. S ribosylhomocysteine cleavage enzyme, EC 4.4.1.21
   S Ribosyl L homocysteine → 4 5 dihydroxy 2 3 pentanedione + L Homocysteine  (cytosol)
   Genes: luxS [STM2817]

3. 4 5 dihydroxy 2 3 pentanedione cyclization spontaneous
   4 5 dihydroxy 2 3 pentanedione → H2O + 4 hydroxy 5 methyl 3 2H furanone  (cytosol)

4. methionine synthase, EC 2.1.1.13
   5 Methyltetrahydrofolate + L Homocysteine → H + L Methionine + 5 6 7 8 Tetrahydrofolate  (cytosol)
   Genes: metH [STM4188]

5. methionine adenosyltransferase, EC 2.5.1.6
   ATP + H2O + L Methionine → S Adenosyl L methionine + Phosphate + Diphosphate  (cytosol)
   Genes: metK [STM3090]

6. Methionyl tRNA synthetase, EC 6.1.1.10
   ATP + L Methionine + tRNA Met HOX → AMP + L Methionyl tRNA Met + Diphosphate  (cytosol)
   Genes: metG [STM2155]

7. Methionyl tRNA formyltransferase, EC 2.1.2.9
   10 Formyltetrahydrofolate + L Methionyl tRNA Met → N Formylmethionyl tRNA + 5 6 7 8 Tetrahydrofolate  (cytosol)
   Genes: fmt [STM3407]

8. homoserine O succinyltransferase, EC 2.3.1.46
   L Homoserine + Succinyl CoA → CoA + O Succinyl L homoserine  (cytosol)
   Genes: metA [STM4182]

9. O succinylhomoserine lyase L cysteine, EC 4.2.99.9
   L Cysteine + O Succinyl L homoserine → L Cystathionine + H + Succinate  (cytosol)
   Genes: metB [STM4100]

10. cystathionine b lyase, EC 4.4.1.8
   L Cystathionine + H2O → L Homocysteine + Ammonium + Pyruvate  (cytosol)
   Genes: STM1557 or metC [STM3161]

11. L methionine R oxide reductase trdrd
   L methionine R oxide + Reduced thioredoxin → H2O + L Methionine + Oxidized thioredoxin  (cytosol)
   Genes: yeaA [STM1291] or msrA [STM4408]

12. L methionine S oxide reductase trdrd, EC 1.8.4.13, 1.8.4.14
   L Methionine S oxide + Reduced thioredoxin → H2O + L Methionine + Oxidized thioredoxin  (cytosol)
   Genes: yeaA [STM1291] or msrA [STM4408]

Genes: pfs, STM1557, metC, fmt, metA, metK, metH, yeaA, msrA, metG, luxS, metB